Lrrc41 (MGI:MGI:2441984)
GO-CAM causal activity model. Organism: Mus musculus.

Annotated activities:
- Lrrc41 has identical protein binding; input Lrrc41 [PMID 22709582]
- Lrrc41 has no recorded biological process [GO_REF:0000015]
- Lrrc41 has protein binding; input Rhobtb2 [PMID 22709582]
- Lrrc41 has protein binding; input Rhobtb3 [PMID 22709582]
- Lrrc41 has protein binding; input Rhobtb1 [PMID 22709582]
Other statements:
- Lrrc41 (located in cytoplasm) [PMID 22709582]
- Lrrc41 (located in nucleus) [PMID 22709582]